Protein complexes predicted from mass spectrometry experiments, hu.MAP 3.0, confidence level 2 of 6 (1 is the highest)
Organism: Homo sapiens

Complex 06549.1: KCNT2, PCDHA3
Complex 06550.1: MRPL45, MSI1, MRPL33, TRUB2, MRPL3, MRPL19, MRPL12, MRPS6, MRPL28, MRPL49, MRPL58, OXA1L, RBMS2, MRPL23, MRPL51, MRPL2, MRPL54, MRPL14, RBMS3, MRPL21, MRPL55, MRPL10, MRPL52, MRPL41, RBIS, MRPL50, MRPL43, GADD45GIP1, MRPL30, MRPL24, RPUSD4, MSI2, MRPL38, MALSU1, MRPL53, MRPL34, MRPL57, MRPL32, MRPL20, MRPL13, MRPL9, MRPL4, MRPL1, MRPL37, MRPL18, MRPL44, MRM3, MRPL47, MRPS30, MRPL40, MRPL17, MRPS18A, MRPL22, MRPL16, MRPL39, MRPL35, MRPL15, MRPL27, SLC25A10, YARS2, MRPL11, MRPL42
Complex 06551.1: UPK1A, OPLAH, AGR2, ALDH1A1, ME1, NIBAN2
Complex 06552.1: FOXS1, IGFBP5, PPP2R2A, PPP2R2B, IER5L, PPP2R2D, FBXL16, RAB11FIP5, CDCA4, SERTAD1
Complex 06553.1: CAMK2B, CAMK2D, CAMK2A
Complex 06554.1: TM4SF5, ATL1, IMMP1L, CYSTM1
Complex 06555.1: C1QTNF9B, PLOD2, PLOD3, COL5A2, COL4A2, COL6A1, COL5A1, COL18A1, COL9A3, COL13A1, COLGALT1, RITA1, COLEC11, C1QTNF3
Complex 06556.1: ZNHIT1, RBP1, H2AZ1, SRCAP, H2BC26, BAHD1, H2BC1, ANP32E, CFDP1
Complex 06557.1: AP1G1, AP1G2, AP1S2, AP1S1, AP1B1, MEA1, AP1AR, AFTPH, AP1S3, AP1M1, KIF13A, HEATR5B, SYNRG, AP1M2
Complex 06558.1: ITGB2, MMP12, STEAP4, SARAF
Complex 06559.1: KLHL33, TXNDC9, PDCD5, TCP1, CCT6A, CCT5, CCT3, CCT8, CCT4, TUBA1B, IGBP1, CCT2, CSTF1, PDCL, DCAF12, WDR86, KLHDC8A, FBXW8, CCT6B, DCAF5, DNAAF10, CCT7, DCAF13, DTL, TUBD1
Complex 06560.1: MYO5C, MYO5A
Complex 06561.1: INSR, HSD11B1
Complex 06562.1: OCIAD2, PLPP6, PYROXD2, SGSM3, CLMN, GPR45
Complex 06563.1: CD80, DPH6, CT55
Complex 06564.1: UMAD1, CHMP2A, CHMP1B, PDCD6IP, CHMP6, CHMP4A, CHMP4B, CHMP1A, CHMP5, CHMP2B, CHMP3
Complex 06565.1: RAB5A, RAB6A, RAB7A, RAB10
Complex 06566.1: PLA2G10, TDP2, G6PD, SPIDR, ZSWIM7
Complex 06567.1: CPB1, TFAP2B, DOHH, EIF5A2
Complex 06568.1: CLN5, HSPA13
Complex 06569.1: ATXN7L2, ATXN7L3B, ATXN7L1, USP22
Complex 06570.1: PKD2, CNGA4
Complex 06571.1: AGO3, AGO2, AGO1, DICER1
Complex 06572.1: ERH, ALYREF, THOC6, THOC3, CHTOP
Complex 06573.1: C1orf226, NOS1AP, SCRIB
Complex 06574.1: CAPN15, NBEAL1, PRICKLE1, CDCA7, ANKIB1, KCNE3
Complex 06575.1: SLC18A2, CLEC16A
Complex 06576.1: SLU7, GCFC2, C1orf52, CCDC12, PPWD1, CDC5L, USB1, YJU2, ISY1, PRPF19, PPIL1
Complex 06577.1: ZNF749, PCBP3, FBLN2, ZNF440
Complex 06578.1: CBLN4, IGSF9, NRXN3
Complex 06579.1: H1-5, SND1
Complex 06580.1: ARL6IP5, PRRT1
Complex 06581.1: ATG9B, ENGASE, SLC40A1, PEMT
Complex 06582.1: LONP1, DALRD3, SPMIP6
Complex 06583.1: CD7, CMTM4, RFT1
Complex 06584.1: TCF4, ID3, NEUROD1
Complex 06585.1: MAPK11, MAPK14, MAPKAPK3, DUSP9, MKNK1, DUSP16, MKNK2
Complex 06586.1: RB1, TFDP3
Complex 06587.1: GMNN, CCNB2, CCNE2, CDK1, PCNA, CCNB1, CCNA2, CCNE1, CDK2, RBL1, CKS2, CDKN1B, CDKN1C, CKS1B, CDK3, CDK5, RBL2, EP300, SKP2, CDK5R1, E2F5, E2F4, MIDEAS, CREBBP, PKMYT1, CDT1
Complex 06588.1: KDM1A, OVOL2
